Enzyme: 6'-deoxychalcone synthase
EC 2.3.1.170
Class: Transferases > Acyltransferases > Transferring groups other than aminoacyl groups
Systematic name: malonyl-CoA:4-coumaroyl-CoA malonyltransferase (cyclizing, reducing)

Reaction:
- 3 malonyl-CoA + 4-coumaroyl-CoA + NADPH + H+ = 4 CoA + isoliquiritigenin + 3 CO2 + NADP+ + H2O

Reactions in KEGG:
- p-Coumaroyl-CoA + 3 Malonyl-CoA + NADPH + H+ <=> Isoliquiritigenin + 4 CoA + 3 CO2 + NADP+ + H2O (R06568)

Substrates:
- malonyl-CoA; 4-coumaroyl-CoA; NADPH; H+

Products:
- CoA; isoliquiritigenin; CO2; NADP+; H2O

Pathways:
- Flavonoid biosynthesis (map00941)
- Biosynthesis of secondary metabolites (map01110)

Comment:
- Isoliquiritigenin is the precursor of liquiritigenin, a 5-deoxyflavanone.

History:
- EC 2.3.1.170 created 2004

References:
- Ayabe S et al. NAD(P)H-dependent 6'-deoxychalcone synthase activity in Glycyrrhiza echinata cells induced by yeast extract. Arch Biochem Biophys 261:458-62 (1988) PMID:3355160
